Type: synthetic organic

Targets:
δ receptor [OPRD1] (agonist, selective; pIC50 9.1; human)
δ receptor [OPRD1] (agonist, selective; pKi 7.0; human; PMID 12875901)
κ receptor [OPRK1] (agonist; pIC50 5.1; human)
μ receptor [OPRM1] (agonist; pIC50 5.4; human)

Ligand: AR-M1000390